U 74389F
Homo sapiens, Comparative Toxicogenomics Database, MeSH C074965

Interactions in context:
- U 74389F inhibits the reaction [[Oxygen deficiency results in increased abundance of Reactive Oxygen Species] which results in increased expression of CD36 mRNA] (PMID 19640849)
- U 74389F inhibits the reaction [Copper results in increased activity of F3 protein] (PMID 7600656)
- U 74389F inhibits the reaction [lead acetate results in increased expression of NOS3 protein] (PMID 11230275)
